Bidirectional regulation model of “cell death-neuroinflammation” after stroke
Neuroinflammation after stroke: initiation, amplification and therapeutic prospects. Yushuo Duan, et al. J Transl Med. 2026;24(NA). PMC13214329, F3

Bidirectional regulation model of “cell death-neuroinflammation” after stroke. (a) Autophagy: Exercise preconditioning activates transcription factor EB (TFEB) and regulates the AMPK-mTOR and AMPK-FOXO3a-SKP2-CARM1 signaling pathways, driving both lysosomal and autophagic flux. This process inhibits neuroinflammation and oxidative stress, ultimately providing neuroprotection. (b) Pyroptosis: Cerebral ischemia-reperfusion injury activates NF-κB nuclear translocation, initiating NLRP3 inflammasome assembly and activating Caspase-1. This results in the release of IL-1β/IL-18 and GSDMD-mediated neuronal pyroptosis, making neuroinflammation worse. Ursolic acid (UA) effectively inhibits NF-κB nuclear translocation, blocking this critical initiating signal and providing neuroprotection. (c) Ferroptosis: HMGB1 inhibits the cAMP/PKA and Nrf2/xCT/GPX4 pathways, causing a buildup of Fe²⁺and MDA, as well as the depletion of GSH and SOD. This induces ferroptosis in M2 microglia, exacerbating neuronal injury and resulting in symptoms similar to depression

Text mining of the figure suggests these Homo sapiens genes: MICE, SKP2, MTOR, NLRP3, CARM1, TFEB, GSDMD, HMGB1, ARG1, NQO1, GPX4, KEAP1
